MNXR107580: 4-aminobenzoate,NADH:oxygen oxidoreductase (1-hydroxylating, decarboxylating)

Reaction: NADH (MNXM10) + 2 H(+) (MNXM1) + 4-aminobenzoate (MNXM421) + O2 (MNXM735438) = CO2 (MNXM13) + 4-aminophenol (MNXM1712) + NAD(+) (MNXM8) + H2O (WATER)
Mass and charge balanced.
EC numbers: 1.14.13.27 (4-aminobenzoate 1-monooxygenase)

The same reaction in each source database:
- KEGG R02561 (4-aminobenzoate,NADH:oxygen oxidoreductase (1-hydroxylating, decarboxylating)): 4-Aminobenzoate + Oxygen + NADH + H+ <=> 4-Hydroxyaniline + CO2 + NAD+ + H2O
- Rhea 11052: 4-aminobenzoate + NADH + O2 + 2 H(+) = 4-aminophenol + CO2 + NAD(+) + H2O
- ModelSEED rxn01863 (4-aminobenzoate,NADH:oxygen oxidoreductase (1-hydroxylating, decarboxylating); 4-aminobenzoate 1-monooxygenase; 4-aminobenzoate hydroxylase; 4-aminobenzoate monooxygenase; 4-aminobenzoate,NAD(P)H:oxygen oxidoreductase (1-hydroxylating, decarboxylating); 4-aminobenzoate,NADH:oxygen oxidoreductase (1-hydroxylating,; R02561): NADH + O2 + 2 H+ + ABEE = H2O + NAD + CO2 + p-Aminophenol
